Organism: Acinetobacter baumannii (strain AB307-0294)

Sub-pathway: (R)-pantoate from 3-methyl-2-oxobutanoate
Step 1 of 2: 3-methyl-2-oxobutanoate hydroxymethyltransferase, gene panB (ABBFA_002975), UniProt B7H011, EC 2.1.2.11
  (6R)-5,10-methylene-5,6,7,8-tetrahydrofolate + 3-methyl-2-oxobutanoate + H2O = 2-dehydropantoate + (6S)-5,6,7,8-tetrahydrofolate [RHEA:11824]
  Cofactors: Mg(2+)
  Location: Cytoplasm
  Function: Catalyzes the reversible reaction in which hydroxymethyl group from 5,10-methylenetetrahydrofolate is transferred onto alpha-ketoisovalerate to form ketopantoate.
  Evidence for the pathway: by sequence model

Sub-pathway: beta-alanine from L-aspartate
Step 1 of 1: Aspartate 1-decarboxylase, gene panD (ABBFA_002786), UniProt B7GYR1, EC 4.1.1.11
  L-aspartate + H(+) = beta-alanine + CO2 [RHEA:19497]
  Cofactors: pyruvate
  Location: Cytoplasm
  Function: Catalyzes the pyruvoyl-dependent decarboxylation of aspartate to produce beta-alanine.
  Evidence for the pathway: by sequence model

Sub-pathway: (R)-pantothenate from (R)-pantoate and beta-alanine
Step 1 of 1: Pantothenate synthetase, gene panC (ABBFA_002974), UniProt B7H010, EC 6.3.2.1
  (R)-pantoate + beta-alanine + ATP = (R)-pantothenate + AMP + diphosphate + H(+) [RHEA:10912]
  Location: Cytoplasm
  Evidence for the pathway: by sequence model

Pathway: (R)-pantothenate biosynthesis (cofactor biosynthesis) in Acinetobacter baumannii (strain AB307-0294).
